Category: Malformations of Cortical Development
Organism: Homo sapiens
Source: DisGeNet, disease

Members (72):
1. ACTB, ACTG1, ADGRG1, AKT3, ARFGEF2, ARX, ASPM, B3GALNT2, B4GAT1, CCND2, CDK13, CRPPA, CSNK2A1, DAG1, DCX, DYNC1H1, EOMES, ERMARD, FKRP, FKTN, FLNA, GMPPB, GPSM2, HRAS, KATNB1, KIF2A, KIF5C, KIFBP, LAMB1, LAMC3, LARGE1, MTOR, NDE1, NDST1, NEDD4L, OCLN, OSGEP, PAFAH1B1, PEX1, PEX10, PEX11A, PEX11B, PEX12, PEX13, PEX14, PEX16, PEX19, PEX26, PEX3, PEX5
2. PEX6, PEX7, PIK3CA, PIK3R2, POMGNT1, POMGNT2, POMK, POMT1, POMT2, RELN, RTTN, SLC1A1, SMO, TSC1, TSC2, TUBA1A, TUBA8, TUBB2A, TUBB2B, TUBB3, TUBG1, WDR62